Nac regulon (part 5 of 6)
Escherichia coli K-12 MG1655, RegulonDB 14.5

Nac, "Nitrogen assimilation control," regulates, without a coeffector, genes involved in nitrogen metabolism under nitrogen-limiting conditions . The genes regulated by Nac are transcribed by RNA polymerase σ70. These genes are coupled to the nitrogen regulatory (Ntr) system, which is σ54 dependent, through Nac, whose transcription is activated by NtrC . Using DNA microarray analyses, it was shown that Nac could affect the expression of 25 genes . This transcriptional regulator is negatively autoregulated and is expressed under nitrogen-limiting conditions . Nac belongs to the LysR family and features a helix-turn-helix motif located close to the N terminus .

Encoded by: nac
Also called: Nac
Active forms: Nac
Regulator type: transcription factor
Targets: 556 genes (162 activated, 366 repressed, 28 both)
Site symmetry: inverted-repeat
Sequences: binding site in capitals, flanks in lower case

Regulated transcription units and genes:
- wzb: wzb, protein-tyrosine phosphatase
    repressor, site ggaaaagcgcCATATCGAACGCTTATGcgagatggca at 263.0 from the first gene; strong evidence (automated inference based on sequence pattern discovery; high-throughput chip-seq evidence; high-throughput rna-seq evidence; chip-seq evidence used in manual assertion). PMID 28061857
- wzc: wzc, protein-tyrosine kinase Wzc
    repressor, site ggaaaagcgcCATATCGAACGCTTATGcgagatggca at -183.0 from the first gene; strong evidence (automated inference based on sequence pattern discovery; high-throughput chip-seq evidence; high-throughput rna-seq evidence; chip-seq evidence used in manual assertion). PMID 28061857
- wzzE: wzzE, enterobacterial common antigen polysaccharide co-polymerase
    activator, site ccaaccatcgGTCATGGACGAAGCCTAtaaagagttt at 293.0 from the first gene; strong evidence (automated inference based on sequence pattern discovery; high-throughput chip-seq evidence; high-throughput rna-seq evidence; chip-seq evidence used in manual assertion). PMID 28061857
- xapR: xapR, DNA-binding transcriptional activator XapR
    repressor, site tatattatccATTGTGTTTATGTATGTcggatatctg at -83.0 from the first gene; strong evidence (automated inference based on sequence pattern discovery; high-throughput chip-seq evidence; high-throughput rna-seq evidence; chip-seq evidence used in manual assertion). PMID 28061857
- xdhA: xdhA, putative xanthine dehydrogenase molybdenum-binding subunit XdhA
    repressor, site tgtacgtagcCCTATCGCACATGGTTAtgccgtaagt at 104.0 from the first gene; strong evidence (automated inference based on sequence pattern discovery; high-throughput chip-seq evidence; high-throughput rna-seq evidence; chip-seq evidence used in manual assertion). PMID 28061857
- yadC: yadC, fimbrial tip-adhesin YadC
    repressor, site acagtcagtgCATATACAAGTTTTATTgtgggaaata at 72.0 from the first gene; strong evidence (automated inference based on sequence pattern discovery; high-throughput chip-seq evidence; high-throughput rna-seq evidence; chip-seq evidence used in manual assertion). PMID 28061857
- yadM: yadM, putative fimbrial protein YadM
    repressor, site cattatgaacATCACACGAAGTGATGGtaaaaatatt at -260.0 from the first gene; strong evidence (automated inference based on sequence pattern discovery; high-throughput chip-seq evidence; high-throughput rna-seq evidence; chip-seq evidence used in manual assertion). PMID 28061857
- yafD: yafD, endonuclease/exonuclease/phosphatase domain-containing protein YafD
    activator, site cacttgcttaCATAACAATATACAATTgctcgttgaa at -99.0 from the first gene; strong evidence (automated inference based on sequence pattern discovery; high-throughput chip-seq evidence; chip-exo evidence used in manual assertion; high-throughput rna-seq evidence; chip-seq evidence used in manual assertion). PMID 28061857, 36685725
- yafN: yafN, antitoxin YafN
    repressor, site gccgcgctgaACAATATCTTAATGATAtgacggatga at 250.0 from the first gene; strong evidence (automated inference based on sequence pattern discovery; high-throughput chip-seq evidence; high-throughput rna-seq evidence; chip-seq evidence used in manual assertion). PMID 28061857
- yafO: yafO, ribosome-dependent mRNA interferase toxin YafO
    repressor, site gccgcgctgaACAATATCTTAATGATAtgacggatga at -46.0 from the first gene; strong evidence (automated inference based on sequence pattern discovery; high-throughput chip-seq evidence; high-throughput rna-seq evidence; chip-seq evidence used in manual assertion). PMID 28061857
- yafQ: yafQ, ribosome-dependent mRNA interferase toxin YafQ
    repressor, site gatatgaataAATTGAAATATCTTATGacgcttctta at 90.0 from the first gene; strong evidence (automated inference based on sequence pattern discovery; high-throughput chip-seq evidence; high-throughput rna-seq evidence; chip-seq evidence used in manual assertion). PMID 28061857
- yafV: yafV, 2-oxoglutaramate amidase
    activator, site gtgcgggagtATAAGTACCGCCTTTCAtcacccaggc at -343.0 from the first gene; strong evidence (automated inference based on sequence pattern discovery; high-throughput chip-seq evidence; high-throughput rna-seq evidence; chip-seq evidence used in manual assertion). PMID 28061857
- pdeL: pdeL, DNA-binding transcriptional regulator/c-di-GMP phosphodiesterase PdeL
    repressor, site tatacgtatgGCATCGCTGATGTTTATggttacccct at -86.0 from the first gene; strong evidence (automated inference based on sequence pattern discovery; high-throughput chip-seq evidence; high-throughput rna-seq evidence; chip-seq evidence used in manual assertion). PMID 28061857
- yaiZ: yaiZ, DUF2754 domain-containing protein YaiZ
    activator, site cgccattggcCTTATATTCATTCTTAAtggcgtggtg at 65.0 from the first gene; strong evidence (automated inference based on sequence pattern discovery; high-throughput chip-seq evidence; high-throughput rna-seq evidence; chip-seq evidence used in manual assertion). PMID 28061857
- yajO: yajO, 1-deoxyxylulose-5-phosphate synthase YajO
    repressor, site tggaaggcggCATAAATTTCTTTGATAccgccaacag at 160.0 from the first gene; strong evidence (automated inference based on sequence pattern discovery; high-throughput chip-seq evidence; high-throughput rna-seq evidence; chip-seq evidence used in manual assertion). PMID 28061857
- ybaL: ybaL, putative transporter YbaL
    repressor, site tacagtcgccATAAGCCTTTCCTCTGTtaaaccgcct at -180.0 from the first gene; strong evidence (automated inference based on sequence pattern discovery; high-throughput chip-seq evidence; high-throughput rna-seq evidence; chip-seq evidence used in manual assertion). PMID 28061857
- ybbC: ybbC, PF15631 family protein YbbC
    repressor, site ttagtggggcCTATAAGGAGATTCAATgaaatatagt at -7.0 from the first gene; strong evidence (automated inference based on sequence pattern discovery; high-throughput chip-seq evidence; high-throughput rna-seq evidence; chip-seq evidence used in manual assertion). PMID 28061857
- allW: allW, allantoin transporter
    activator, site ggatttatggAACATCAGAGAAAACTAttccagcaac at 12.0 from the first gene; strong evidence (automated inference based on sequence pattern discovery; high-throughput chip-seq evidence; high-throughput rna-seq evidence; chip-seq evidence used in manual assertion). PMID 28061857
- ybcV: ybcV, DLP12 prophage; DUF1398 domain-containing protein YbcV
    repressor, site ccctgtgtgcATCGTTTTTAATTATTCccggacactc at 499.0 from the first gene; strong evidence (automated inference based on sequence pattern discovery; high-throughput chip-seq evidence; chip-exo evidence used in manual assertion; high-throughput rna-seq evidence; chip-seq evidence used in manual assertion). PMID 28061857, 36685725
- ybeR: ybeR, DUF1266 domain-containing protein YbeR
    activator, site gcagataaaaCATATTATATTTTTATGtgttccattt at -127.0 from the first gene; strong evidence (automated inference based on sequence pattern discovery; high-throughput chip-seq evidence; high-throughput rna-seq evidence; chip-seq evidence used in manual assertion). PMID 28061857
- ybeU: ybeU, DUF1266 domain-containing protein YbeU
    repressor, site catcctggggAATAAATAATCGTGATGatttaattca at 145.0 from the first gene; strong evidence (automated inference based on sequence pattern discovery; high-throughput chip-seq evidence; high-throughput rna-seq evidence; chip-seq evidence used in manual assertion). PMID 28061857
- ybfC: ybfC, uncharacterized protein YbfC
    repressor, site ttattcccagACATTAATAAACCCGATgggccagcaa at -89.0 from the first gene; strong evidence (automated inference based on sequence pattern discovery; high-throughput chip-seq evidence; high-throughput rna-seq evidence; chip-seq evidence used in manual assertion). PMID 28061857
- ybgC: ybgC, esterase/thioesterase
    repressor, site cgctccaggcCCATAAATTTTTACGCTcccttaactt at -102.0 from the first gene; strong evidence (automated inference based on sequence pattern discovery; high-throughput chip-seq evidence; high-throughput rna-seq evidence; chip-seq evidence used in manual assertion). PMID 28061857
- ybgE: ybgE, PF09600 family protein YbgE
    activator, site cgctccaggcCCATAAATTTTTACGCTcccttaactt at 341.0 from the first gene; strong evidence (automated inference based on sequence pattern discovery; high-throughput chip-seq evidence; high-throughput rna-seq evidence; chip-seq evidence used in manual assertion). PMID 28061857
- ybjP: ybjP, DUF3828 domain-containing lipoprotein YbjP
    activator, site gaacgctttcAGAGCGATCGCTTATAAggaaatcatt at -19.0 from the first gene; strong evidence (automated inference based on sequence pattern discovery; high-throughput chip-seq evidence; chip-exo evidence used in manual assertion; high-throughput rna-seq evidence; chip-seq evidence used in manual assertion). PMID 28061857, 36685725
- ybjQ: ybjQ, putative heavy metal binding protein YbjQ
    activator, site aatgatttccTTATAAGCGATCGCTCTgaaagcgttc at -107.0 from the first gene; strong evidence (automated inference based on sequence pattern discovery; high-throughput chip-seq evidence; chip-exo evidence used in manual assertion; high-throughput rna-seq evidence; chip-seq evidence used in manual assertion). PMID 28061857, 36685725
    repressor, site aatgatttccTTATAAGCGATCGCTCTgaaagcgttc at -107.0 from the first gene; strong evidence (automated inference based on sequence pattern discovery; high-throughput chip-seq evidence; chip-exo evidence used in manual assertion; high-throughput rna-seq evidence; chip-seq evidence used in manual assertion). PMID 28061857, 36685725
- ybjX: ybjX, DUF535 domain-containing protein YbjX
    repressor, site ccgctttttcATAAATTTTCTGAATACtccatatgcc at -108.0 from the first gene; strong evidence (automated inference based on sequence pattern discovery; high-throughput chip-seq evidence; high-throughput rna-seq evidence; chip-seq evidence used in manual assertion). PMID 28061857
- ycaK: ycaK, putative oxidoreductase YcaK
    activator, site gctaaaaggaTATATTGACAGAGTATGgaataatggg at 308.0 from the first gene; strong evidence (automated inference based on sequence pattern discovery; high-throughput chip-seq evidence; high-throughput rna-seq evidence; chip-seq evidence used in manual assertion). PMID 28061857
- dgcT: dgcT, probable diguanylate cyclase DgcT
    repressor, site gaattgttgaTGATGAGAAGAAGAAATgatgagcaga at -455.0 from the first gene; strong evidence (automated inference based on sequence pattern discovery; high-throughput chip-seq evidence; high-throughput rna-seq evidence; chip-seq evidence used in manual assertion). PMID 28061857
- ycgB: ycgB, PF04293 family protein YcgB
    repressor, site attattcaacATGCGGCTTTTTTATGGtgagctggct at -239.0 from the first gene; strong evidence (automated inference based on sequence pattern discovery; high-throughput chip-seq evidence; high-throughput rna-seq evidence; chip-seq evidence used in manual assertion). PMID 28061857
- ychA: ychA, transglutaminase-like/TPR repeat-containing protein
    repressor, site cgttaagcgaACATATGCTGGACGTATggttaaaggg at 454.0 from the first gene; strong evidence (automated inference based on sequence pattern discovery; high-throughput chip-seq evidence; high-throughput rna-seq evidence; chip-seq evidence used in manual assertion). PMID 28061857
- yciZ: yciZ, UPF0509 family protein YciZ
    repressor, site agcgcgcataAGTAGATGAATATATATacttagcgct at -140.0 from the first gene; strong evidence (automated inference based on sequence pattern discovery; high-throughput chip-seq evidence; high-throughput rna-seq evidence; chip-seq evidence used in manual assertion). PMID 28061857
- ydaT: ydaT, Rac prophage; DNA binding transcriptional activator YdaT
    repressor, site accgggcagcATCATACGGGGCAATTAtggccgcatt at 478.0 from the first gene; strong evidence (automated inference based on sequence pattern discovery; high-throughput chip-seq evidence; high-throughput rna-seq evidence; chip-seq evidence used in manual assertion). PMID 28061857
- ydaU: ydaU, Rac prophage; DUF1376 domain-containing protein YdaU
    activator, site accgggcagcATCATACGGGGCAATTAtggccgcatt at 43.0 from the first gene; strong evidence (automated inference based on sequence pattern discovery; high-throughput chip-seq evidence; high-throughput rna-seq evidence; chip-seq evidence used in manual assertion). PMID 28061857
- ydcI: ydcI, DNA-binding transcriptional dual regulator YdcI
    activator, site gcactggggaTATTACCTTCGGTTATAggtcagtttc at 351.0 from the first gene; strong evidence (automated inference based on sequence pattern discovery; high-throughput chip-seq evidence; high-throughput rna-seq evidence; chip-seq evidence used in manual assertion). PMID 28061857
- ydcS: ydcS, putative ABC transporter periplasmic binding protein / polyhydroxybutyrate synthase
    activator, site ggcggtaaaaCAATTAGGCAAACTTATtcaagaacgg at -269.0 from the first gene; strong evidence (automated inference based on sequence pattern discovery; high-throughput chip-seq evidence; chip-exo evidence used in manual assertion; high-throughput rna-seq evidence; chip-seq evidence used in manual assertion). PMID 28061857, 36685725
- ortT: ortT, orphan toxin OrtT
    repressor, site gcgtcattgcCCATATGAACGAATTATtaatcgccct at 329.0 from the first gene; strong evidence (automated inference based on sequence pattern discovery; high-throughput chip-seq evidence; high-throughput rna-seq evidence; chip-seq evidence used in manual assertion). PMID 28061857
- ydcZ: ydcZ, putative transport protein YdcZ
    repressor, site actgtgctgcCATTGCGGAAATTTATAaccacgccgt at -469.0 from the first gene; strong evidence (automated inference based on sequence pattern discovery; high-throughput chip-seq evidence; high-throughput rna-seq evidence; chip-seq evidence used in manual assertion). PMID 28061857
- ydeP: ydeP, putative oxidoreductase YdeP
    repressor, site catcatcgctATTACAAATCCTAATAAttcatttcca at -33.0 from the first gene; strong evidence (automated inference based on sequence pattern discovery; high-throughput chip-seq evidence; high-throughput rna-seq evidence; chip-seq evidence used in manual assertion). PMID 28061857
- ydeQ: ydeQ, putative fimbrial adhesin protein YdeQ
    repressor, site tgtctcagcaTATAAGTTGCTGGAATGattacggcgg at 196.0 from the first gene; strong evidence (automated inference based on sequence pattern discovery; high-throughput chip-seq evidence; high-throughput rna-seq evidence; chip-seq evidence used in manual assertion). PMID 28061857
- ydfK: ydfK, Qin prophage; cold shock protein YdfK
    repressor, site ctgaagtaagAATTATCCTAGGGGATGctgtagtgga at 61.0 from the first gene; strong evidence (automated inference based on sequence pattern discovery; high-throughput chip-seq evidence; high-throughput rna-seq evidence; chip-seq evidence used in manual assertion). PMID 28061857
- ydfR: ydfR, Qin prophage; protein YdfR
    repressor, site cgagcgtcctCATCATAAATATCTATGaacacaaaaa at 302.0 from the first gene; strong evidence (automated inference based on sequence pattern discovery; high-throughput chip-seq evidence; high-throughput rna-seq evidence; chip-seq evidence used in manual assertion). PMID 28061857
- ydiB: ydiB, quinate/shikimate dehydrogenase
    repressor, site agcatagaggTTAAAGGAGTTAATTATggatgttacc at -7.0 from the first gene; strong evidence (automated inference based on sequence pattern discovery; high-throughput chip-seq evidence; high-throughput rna-seq evidence; chip-seq evidence used in manual assertion). PMID 28061857
- ydiL: ydiL, DUF1870 domain-containing protein YdiL
    activator, site ttcatgccatCATAGAGAAAATAAATAaccgcatcgg at 202.0 from the first gene; strong evidence (automated inference based on sequence pattern discovery; high-throughput chip-seq evidence; high-throughput rna-seq evidence; chip-seq evidence used in manual assertion). PMID 28061857
- ydiO: ydiO, putative acyl-CoA dehydrogenase YdiO
    repressor, site agtgatttcgCCAGAACTCAAACTGATggacgaaaga at -83.0 from the first gene; strong evidence (automated inference based on sequence pattern discovery; high-throughput chip-seq evidence; high-throughput rna-seq evidence; chip-seq evidence used in manual assertion). PMID 28061857
- ydiP: ydiP, DNA-binding transcriptional regulator YdiP
    repressor, site taaaaatagcCAAACATCTTCGTTATGggatgcattt at 440.0 from the first gene; strong evidence (automated inference based on sequence pattern discovery; high-throughput chip-seq evidence; high-throughput rna-seq evidence; chip-seq evidence used in manual assertion). PMID 28061857
- rflP: rflP, anti-FlhDC factor RflP
    activator, site tccttctgtaATTGTTATGTCTTATGGcctcatccct at -63.0 from the first gene; strong evidence (automated inference based on sequence pattern discovery; high-throughput chip-seq evidence; high-throughput rna-seq evidence; chip-seq evidence used in manual assertion). PMID 28061857
- yecD: yecD, isochorismatase family protein YecD
    activator, site cgccgaggtaTCGATACAATAGTGTTAtgtgggatct at 369.0 from the first gene; strong evidence (automated inference based on sequence pattern discovery; high-throughput chip-seq evidence; high-throughput rna-seq evidence; chip-seq evidence used in manual assertion). PMID 28061857
- yecE: yecE, DUF72 domain-containing protein YecE
    activator, site cgccgaggtaTCGATACAATAGTGTTAtgtgggatct at -194.0 from the first gene; strong evidence (automated inference based on sequence pattern discovery; high-throughput chip-seq evidence; high-throughput rna-seq evidence; chip-seq evidence used in manual assertion). PMID 28061857
- yecF: yecF, DUF2594 domain-containing protein YecF
    repressor, site accactgctaTTTTTAGCAAAGCTTATggtatactcc at -74.0 from the first gene; strong evidence (automated inference based on sequence pattern discovery; high-throughput chip-seq evidence; high-throughput rna-seq evidence; chip-seq evidence used in manual assertion). PMID 28061857
- hprR: hprR, DNA-binding transcriptional dual regulator HprR
    repressor, site ttacagcagcATTACAATTTTGTAATGaaccaggctg at -54.0 from the first gene; strong evidence (automated inference based on sequence pattern discovery; high-throughput chip-seq evidence; high-throughput rna-seq evidence; chip-seq evidence used in manual assertion). PMID 28061857
- yegH: yegH, inner membrane protein YegH
    activator, site taacttccgaATATAAGGTGACATTATggtaattgaa at -357.0 from the first gene; strong evidence (automated inference based on sequence pattern discovery; high-throughput chip-seq evidence; high-throughput rna-seq evidence; chip-seq evidence used in manual assertion). PMID 28061857
- yegL: yegL, IPR002035 domain-containing protein YegL
    repressor, site aattctctaaGAAAGGATTTCTTATGAgcgaacaaat at -5.0 from the first gene; strong evidence (automated inference based on sequence pattern discovery; high-throughput chip-seq evidence; high-throughput rna-seq evidence; chip-seq evidence used in manual assertion). PMID 28061857
- yegR: yegR, uncharacterized protein YegR
    repressor, site agacggttacCAGAGATAGGGCTTATGcataaaaaaa at 464.0 from the first gene; strong evidence (automated inference based on sequence pattern discovery; high-throughput chip-seq evidence; high-throughput rna-seq evidence; chip-seq evidence used in manual assertion). PMID 28061857
- yejB: yejB, putative oligopeptide ABC transporter membrane subunit YejB
    repressor, site tcatcggaatATATCAATTCCACTTATaatgcccccg at -297.0 from the first gene; strong evidence (automated inference based on sequence pattern discovery; high-throughput chip-seq evidence; high-throughput rna-seq evidence; chip-seq evidence used in manual assertion). PMID 28061857
- yejG: yejG, protein YejG
    repressor, site ttcccccgatATATGTTTATTTTATGTaaaatcaatt at -249.0 from the first gene; strong evidence (automated inference based on sequence pattern discovery; high-throughput chip-seq evidence; high-throughput rna-seq evidence; chip-seq evidence used in manual assertion). PMID 28061857
- lapC: lapC, lipopolysaccharide signal transducer LapC
    repressor, site tggttatcaaCCCAGACGAAAATGAGAtggcgcgcga at 382.0 from the first gene; strong evidence (automated inference based on sequence pattern discovery; high-throughput chip-seq evidence; high-throughput rna-seq evidence; chip-seq evidence used in manual assertion). PMID 28061857
- yfaE: yfaE, ferredoxin-like diferric-tyrosyl radical cofactor maintenance protein YfaE
    repressor, site tggttgtagtGCCAGATACAACGCTTAtgcgtcttat at 275.0 from the first gene; strong evidence (automated inference based on sequence pattern discovery; high-throughput chip-seq evidence; high-throughput rna-seq evidence; chip-seq evidence used in manual assertion). PMID 28061857
- yfcO: yfcO, DUF2544 domain-containing protein YfcO
    repressor, site gcaggttgccATCAACAATACAAATGGggcgaccttt at -140.0 from the first gene; strong evidence (automated inference based on sequence pattern discovery; high-throughput chip-seq evidence; high-throughput rna-seq evidence; chip-seq evidence used in manual assertion). PMID 28061857
- yfcP: yfcP, putative fimbrial protein YfcP
    repressor, site gcaggttgccATCAACAATACAAATGGggcgaccttt at 401.0 from the first gene; strong evidence (automated inference based on sequence pattern discovery; high-throughput chip-seq evidence; high-throughput rna-seq evidence; chip-seq evidence used in manual assertion). PMID 28061857
- yfeK: yfeK, DUF5329 domain-containing protein YfeK
    activator, site cacaaaacaaGGATAAGGTAATTCAATgaagaaaatc at -7.0 from the first gene; strong evidence (automated inference based on sequence pattern discovery; high-throughput chip-seq evidence; high-throughput rna-seq evidence; chip-seq evidence used in manual assertion). PMID 28061857
- yfeS: yfeS, PF05406 family protein YfeS
    repressor, site cacaaaacaaGGATAAGGTAATTCAATgaagaaaatc at -414.0 from the first gene; strong evidence (automated inference based on sequence pattern discovery; high-throughput chip-seq evidence; high-throughput rna-seq evidence; chip-seq evidence used in manual assertion). PMID 28061857
- pdeF: pdeF, cyclic di-GMP phosphodiesterase PdeF
    repressor, site cagtggatacATATTTTAATGTTATGGaagttaattt at -237.0 from the first gene; strong evidence (automated inference based on sequence pattern discovery; high-throughput chip-seq evidence; high-throughput rna-seq evidence; chip-seq evidence used in manual assertion). PMID 28061857
- yfgG: yfgG, Ni/Co stress response protein YfgG
    activator, site aaattaacttCCATAACATTAAAATATgtatccactg at -115.0 from the first gene; strong evidence (automated inference based on sequence pattern discovery; high-throughput chip-seq evidence; high-throughput rna-seq evidence; chip-seq evidence used in manual assertion). PMID 28061857
- yfgH: yfgH, lipoprotein YfgH
    repressor, site tgcgaaataaATATAAAATTAATATATatgttgtaat at -152.0 from the first gene; strong evidence (automated inference based on sequence pattern discovery; high-throughput chip-seq evidence; high-throughput rna-seq evidence; chip-seq evidence used in manual assertion). PMID 28061857
- yfhL: yfhL, putative 4Fe-4S cluster-containing protein YfhL
    repressor, site gattaacagcGATAAGTGTACCGAATGcgtagggcac at 113.0 from the first gene; strong evidence (automated inference based on sequence pattern discovery; high-throughput chip-seq evidence; high-throughput rna-seq evidence; chip-seq evidence used in manual assertion). PMID 28061857
- yfiL: yfiL, DUF2799 domain-containing lipoprotein YfiL
    activator, site tcgggcagcgCCATAAAAGATGACGATgcatttagcg at 144.0 from the first gene; strong evidence (automated inference based on sequence pattern discovery; high-throughput chip-seq evidence; high-throughput rna-seq evidence; chip-seq evidence used in manual assertion). PMID 28061857
- yfiR: yfiR, DUF4154 domain-containing protein YfiR
    repressor, site tcgggcagcgCCATAAAAGATGACGATgcatttagcg at -371.0 from the first gene; strong evidence (automated inference based on sequence pattern discovery; high-throughput chip-seq evidence; high-throughput rna-seq evidence; chip-seq evidence used in manual assertion). PMID 28061857
- abpA: abpA, CP4-57 prophage; anti-bacteriophage protein AbpA
    repressor, site cagactcaggTATAAGCGTTTCAGATTggatcgatgc at 466.0 from the first gene; strong evidence (automated inference based on sequence pattern discovery; high-throughput chip-seq evidence; high-throughput rna-seq evidence; chip-seq evidence used in manual assertion). PMID 28061857
- ygaC: ygaC, DUF2002 domain-containing protein YgaC
    repressor, site agtgtagaccATAATTTTCTTAACTGAggttcatcgc at -101.0 from the first gene; strong evidence (automated inference based on sequence pattern discovery; high-throughput chip-seq evidence; high-throughput rna-seq evidence; chip-seq evidence used in manual assertion). PMID 28061857
- ygaM: ygaM, tail-anchored inner membrane protein YgaM
    repressor, site gcgatgaaccTCAGTTAAGAAAATTATggtctacact at -51.0 from the first gene; strong evidence (automated inference based on sequence pattern discovery; high-throughput chip-seq evidence; high-throughput rna-seq evidence; chip-seq evidence used in manual assertion). PMID 28061857
- ygaP: ygaP, thiosulfate sulfurtransferase YgaP
    repressor, site tgtctattgtCCGTAAGGAGTCACTATggctttgaca at -7.0 from the first gene; strong evidence (automated inference based on sequence pattern discovery; high-throughput chip-seq evidence; high-throughput rna-seq evidence; chip-seq evidence used in manual assertion). PMID 28061857
- ygaV: ygaV, DNA-binding transcriptional regulator YgaV
    repressor, site tgtctattgtCCGTAAGGAGTCACTATggctttgaca at 302.0 from the first gene; strong evidence (automated inference based on sequence pattern discovery; high-throughput chip-seq evidence; high-throughput rna-seq evidence; chip-seq evidence used in manual assertion). PMID 28061857
- ygaZ: ygaZ, L-valine exporter, YgaZ component
    repressor, site gttaagatatTCATTCAGTCTATTTATaatattaaca at -38.0 from the first gene; strong evidence (automated inference based on sequence pattern discovery; high-throughput chip-seq evidence; high-throughput rna-seq evidence; chip-seq evidence used in manual assertion). PMID 28061857
- ygcE: ygcE, putative sugar kinase YgcE
    repressor, site tggccggtggATTATAAGAGCTGGGCAtggagcgaag at 459.0 from the first gene; strong evidence (automated inference based on sequence pattern discovery; high-throughput chip-seq evidence; high-throughput rna-seq evidence; chip-seq evidence used in manual assertion). PMID 28061857
- ygcO: ygcO, putative 4Fe-4S cluster-containing protein
    repressor, site ctttggataaATAATAAGGATAATTTAtgcccctctt at 269.0 from the first gene; strong evidence (automated inference based on sequence pattern discovery; high-throughput chip-seq evidence; high-throughput rna-seq evidence; chip-seq evidence used in manual assertion). PMID 28061857
- ygcP: ygcP, putative anti-terminator regulatory protein
    repressor, site ctttggataaATAATAAGGATAATTTAtgcccctctt at -8.0 from the first gene; strong evidence (automated inference based on sequence pattern discovery; high-throughput chip-seq evidence; high-throughput rna-seq evidence; chip-seq evidence used in manual assertion). PMID 28061857
- ygdB: ygdB, DUF2509 domain-containing protein YgdB
    repressor, site ttactggcagATAATGAAGCCTTATTGattgccggtt at 270.0 from the first gene; strong evidence (automated inference based on sequence pattern discovery; high-throughput chip-seq evidence; high-throughput rna-seq evidence; chip-seq evidence used in manual assertion). PMID 28061857
- yggP: yggP, putative zinc-binding dehydrogenase YggP
    repressor, site ctatgtgctgCATTATTGGTGCTTATCatgccaatta at 457.0 from the first gene; strong evidence (automated inference based on sequence pattern discovery; high-throughput chip-seq evidence; high-throughput rna-seq evidence; chip-seq evidence used in manual assertion). PMID 28061857
- yghS: yghS, putative ATP-binding protein YghS
    repressor, site gtgttattgcCATTGTAGGATGTGATGgttcaggtaa at 61.0 from the first gene; strong evidence (automated inference based on sequence pattern discovery; high-throughput chip-seq evidence; high-throughput rna-seq evidence; chip-seq evidence used in manual assertion). PMID 28061857
- ygiF: ygiF, inorganic triphosphatase
    repressor, site gacataaccgATAAGTAAAGGCCATGGctcaggaaat at -5.0 from the first gene; strong evidence (automated inference based on sequence pattern discovery; high-throughput chip-seq evidence; high-throughput rna-seq evidence; chip-seq evidence used in manual assertion). PMID 28061857
- ygiL: ygiL, putative fimbrial protein YgiL
    activator, site acttatctttATATAAAGGAATATTATgtccgctttt at -7.0 from the first gene; strong evidence (automated inference based on sequence pattern discovery; high-throughput chip-seq evidence; high-throughput rna-seq evidence; chip-seq evidence used in manual assertion). PMID 28061857
- ygiM: ygiM, putative signal transduction protein (SH3 domain)
    repressor, site atttcctgagCCATGGCCTTTACTTATcggttatgtc at -237.0 from the first gene; strong evidence (automated inference based on sequence pattern discovery; high-throughput chip-seq evidence; high-throughput rna-seq evidence; chip-seq evidence used in manual assertion). PMID 28061857
- ygiZ: ygiZ, DUF2645 domain-containing inner membrane protein YgiZ
    repressor, site tatattttgcTATTAGTAAAATCTATGagagtcgttt at 335.0 from the first gene; strong evidence (automated inference based on sequence pattern discovery; high-throughput chip-seq evidence; high-throughput rna-seq evidence; chip-seq evidence used in manual assertion). PMID 28061857
- yhaB: yhaB, protein YhaB
    activator, site cctgcgaggaAAATAAGCATCTATTATtgtttgtcat at -38.0 from the first gene; strong evidence (automated inference based on sequence pattern discovery; high-throughput chip-seq evidence; high-throughput rna-seq evidence; chip-seq evidence used in manual assertion). PMID 28061857
- ubiT: ubiT, anaerobic ubiquinone biosynthesis accessory factor UbiT
    repressor, site gagcagctccATAATTTTTCCTGAAGGttgcgctatc at -202.0 from the first gene; strong evidence (automated inference based on sequence pattern discovery; high-throughput chip-seq evidence; high-throughput rna-seq evidence; chip-seq evidence used in manual assertion). PMID 28061857
- ubiU: ubiU, ubiquinone biosynthesis protein UbiU
    repressor, site gatagcgcaaCCTTCAGGAAAAATTATggagctgctc at -7.0 from the first gene; strong evidence (automated inference based on sequence pattern discovery; high-throughput chip-seq evidence; high-throughput rna-seq evidence; chip-seq evidence used in manual assertion). PMID 28061857
- yhcA: yhcA, putative fimbrial chaperone YhcA
    repressor, site cgttcagtatTTATAAGAACTTGTAATacagttttta at -169.0 from the first gene; strong evidence (automated inference based on sequence pattern discovery; high-throughput chip-seq evidence; high-throughput rna-seq evidence; chip-seq evidence used in manual assertion). PMID 28061857
- yhcD: yhcD, putative fimbrial usher protein YhcD
    repressor, site aaaacgggggCTATAAATAAGACCTATtttctaccac at -149.0 from the first gene; strong evidence (automated inference based on sequence pattern discovery; high-throughput chip-seq evidence; high-throughput rna-seq evidence; chip-seq evidence used in manual assertion). PMID 28061857
- yhfZ: yhfZ, putative DNA-binding transcriptional regulator YhfZ
    repressor, site agtttgatggCATTCCTTTTTACTATGcgcacatgcg at 346.0 from the first gene; strong evidence (automated inference based on sequence pattern discovery; high-throughput chip-seq evidence; high-throughput rna-seq evidence; chip-seq evidence used in manual assertion). PMID 28061857
- yhhZ: yhhZ, putative endonuclease YhhZ
    repressor, site ggatacagaaACAATAACTATTAGTTAtgaatttatc at 386.0 from the first gene; strong evidence (automated inference based on sequence pattern discovery; high-throughput chip-seq evidence; high-throughput rna-seq evidence; chip-seq evidence used in manual assertion). PMID 28061857
- yicJ: yicJ, putative xyloside transporter YicJ
    activator, site catcccccagATCAGTTTTTTCCGCCTaatacacgca at -217.0 from the first gene; strong evidence (automated inference based on sequence pattern discovery; high-throughput chip-seq evidence; high-throughput rna-seq evidence; chip-seq evidence used in manual assertion). PMID 28061857
- yidQ: yidQ, DUF1375 domain-containing putative lipoprotein YidQ
    activator, site acagatgaatTTATTATGATAAGAAATgtgttgttag at 3.0 from the first gene; strong evidence (automated inference based on sequence pattern discovery; high-throughput chip-seq evidence; high-throughput rna-seq evidence; chip-seq evidence used in manual assertion). PMID 28061857
- yieE: yieE, putative phosphopantetheinyl transferase
    repressor, site cgcgtcgatgGCATAACCGAATCGTATgaaacgcgac at -154.0 from the first gene; strong evidence (automated inference based on sequence pattern discovery; high-throughput chip-seq evidence; high-throughput rna-seq evidence; chip-seq evidence used in manual assertion). PMID 28061857
- yieP: yieP, DNA-binding transcriptional dual regulator YieP
    repressor, site tcctggtggcATACTAAGGAGGAATAAaaagaaaaag at -30.0 from the first gene; strong evidence (automated inference based on sequence pattern discovery; high-throughput chip-seq evidence; high-throughput rna-seq evidence; chip-seq evidence used in manual assertion). PMID 28061857
- yifB: yifB, putative magnesium chelatase YifB
    repressor, site gaagggggacGATATGATTTACCTATCgccattgcgt at 246.0 from the first gene; strong evidence (automated inference based on sequence pattern discovery; high-throughput chip-seq evidence; high-throughput rna-seq evidence; chip-seq evidence used in manual assertion). PMID 28061857
